Compound: Hydroxyheme I
KEGG compound C22329

Reactions
Heme I + Acceptor + H2O <=> Hydroxyheme I + Reduced acceptor (R12682, EC 1.17.99.9)
Hydroxyheme I <=> Heme A + H2O (R12683, EC 1.17.99.9)
